Phospholipid metabolism in Burkholderia cenocepacia (strain ATCC BAA-245 / DSM 16553 / LMG 16656 / NCTC 13227 / J2315 / CF5610) (Burkholderia cepacia (strain J2315))

Class: Lipid metabolism

Member: Glycerol-3-phosphate acyltransferase, gene plsY (BceJ2315_27080), UniProt B4E9G9, EC 2.3.1.275
  an acyl phosphate + sn-glycerol 3-phosphate = a 1-acyl-sn-glycero-3-phosphate + phosphate [RHEA:34075]
  Location: Cell inner membrane; Multi-pass membrane protein
  Function: Catalyzes the transfer of an acyl group from acyl-phosphate (acyl-PO(4)) to glycerol-3-phosphate (G3P) to form lysophosphatidic acid (LPA). This enzyme utilizes acyl-phosphate as fatty acyl donor, but not acyl-CoA or acyl-ACP.
  Evidence for the pathway: by sequence model
